Sauraur_010100000164 regulon
Staphylococcus aureus subsp. aureus USA300_TCH1516, Abasy Atlas

Targets (4):
- Sauraur_010100000169, immunoglobulin G binding protein A
- USA300HOU_0122, immunoglobulin G binding protein A
- stsP-stpH, S01 family glutamyl endopeptidase
- USA300HOU_0996, glutamyl endopeptidase
